Reaction catalysed:
- (2E,6E,10E)-geranylgeranyl diphosphate + H2O = (R)-nephthenol + diphosphate
Rhea reactions: (2E,6E,10E)-geranylgeranyl diphosphate + H2O = (R)-nephthenol + diphosphate (RHEA:42992)
Cofactors recorded on its proteins: Mg(2+) (2)

Swiss-Prot proteins (2 in 1 organisms):
- Streptomyces sp: dtcycA (M1V9Q0), dtcycB (M1VDX3)

This is EC 4.2.3.149, nephthenol synthase.
Class: Lyases (EC 4.-.-.-) > Carbon-oxygen lyases (EC 4.2.-.-) > Acting on phosphates (EC 4.2.3.-)
Comments:
- Two isozymes with this activity were isolated from the bacterium Streptomyces sp. SANK 60404.
- The enzyme encoded by the DtcycA gene also produces cembrene C (see 4.2.3.148), while the enzyme encoded by the DtcycB gene also produces (R)-cembrene A and (1S,4E,8E,12E)-2,2,5,9,13-pentamethylcyclopentadeca-4,8,12-trien-1-ol (cf. EC 4.2.3.150 and EC 4.2.3.151).
